phycocyanobilin biosynthesis

Source: MetaCyc pathway diagram

Processes:
1. 3 O2 + 6 a reduced ferredoxin [iron-sulfur] cluster + ferroheme b + 8 H+ => Fe2+ + 3 H2O + (Z,Z)-biliverdin-IX α + CO + 6 an oxidized ferredoxin [iron-sulfur] cluster
   catalysed by: BphO; heme oxygenase 1; all1897; HemO; SYNW0171; At2g26670 [chloroplast]; HmuO; heme oxygenase; heme oxygenase [chloroplast]; gll0410
2. 4 H+ + 4 a reduced ferredoxin [iron-sulfur] cluster + (Z,Z)-biliverdin-IX α => 4 an oxidized ferredoxin [iron-sulfur] cluster + (2R,3Z)-phycocyanobilin
   catalysed by: PcyA
3. (2R,3Z)-phycocyanobilin => (2R,3E)-phycocyanobilin

Identifier: PWY-5917
